Regulated entity: CUL1
Type: protein
Organism: Homo sapiens
Identifier: Q13616
Protein name: Cullin-1

Curated causal relations that act on it:
- SKP1 (S-phase kinase-associated protein 1) up-regulates CUL1 by binding.
  Evidence (PMID 10023660; Homo sapiens): The human f box protein beta-trcp associates with the cul1/skp1 complex and regulates the stability of beta-catenin.
- NAE (complex: NAE1, UBA3) up-regulates the activity of CUL1 by neddylation.
  Evidence (PMID 25504797; Homo sapiens): The family of cullin proteins is the most established target for NEDD8. In humans, it is composed of seven cullins (Cul1, 2, 3, 4A, 4B, 5 and 7), whereas PARC (CUL9) and APC2 (component of the anaphase promoting complex APC) contain a cullin-homology domain. All cullins are modified with NEDD8The role of cullin NEDDylation is to enhance the activity of the CRLs and subsequent ubiquitination and degradation of the regulated substrates.
- MYC (Myc proto-oncogene protein) increases the expression of CUL1 by transcriptional regulation.
  Evidence (PMID 12835716; Homo sapiens): Furthermore, c-myc activation can also promote the degradation of p27kip1 protein by directly activating the cul1 gene, which encodes a critical component of the ubiquitin ligase scfskp2